EC 4.1.99.2: tyrosine phenol-lyase (BRENDA) (part 2 of 3)
Reaction: L-tyrosine + H2O = phenol + pyruvate + NH3

Phillips, R.S.; Demidkina, T.V.; Faleev, N.G. Structure and mechanism of tryptophan indole-lyase and tyrosine phenol-lyase (2003), Biochim. Biophys. Acta, 1647, 167-172.
Organisms: Citrobacter freundii
Substrates and products: beta-chloro-L-alanine + H2O <=> ?; L-tyrosine + H2O <=> phenol + pyruvate + NH3; S-(o-nitrophenyl)-L-cysteine + H2O <=> ?; S-ethyl-L-cysteine + H2O -> ?
Inhibitors (-): L-phenylalanine; L-tryptophan; L-tyrosine
Variants: F448H (very low activity with L-tyrosine, reduced activity with other substrates); R381A (dramatic decrease in activity with L-tyrosine, but little effect on activity with other substrates); R381I (dramatic decrease in activity with L-tyrosine, but little effect on activity with other substrates); R381V (dramatic decrease in activity with L-tyrosine, but little effect on activity with other substrates); T124A (dramatic decrease in activity with L-tyrosine); T124D (no detectable activity with L-tyrosine, but significant activity with other substrates with good leaving groups); Y71F (no detectable activity with L-tyrosine, but significant activity with other substrates with good leaving groups)

Faleev, N.G.; Axenova, O.V.; Demidkina, T.V.; Phillips, R.S. The role of acidic dissociation of substrate's phenol group in the mechanism of tyrosine phenol-lyase (2003), Biochim. Biophys. Acta, 1647, 260-265.
Organisms: Citrobacter intermedius
Reaction and mechanism: L-tyrosine + H2O = phenol + pyruvate + NH3 (mechanism)
Substrates and products: 2,5-difluorotyrosine + H2O -> 2,5-difluorophenol + pyruvate + NH3; 2,6-difluorotyrosine + H2O -> 2,6-difluorophenol + pyruvate + NH3; 2-fluorotyrosine + H2O -> 2-fluorophenol + pyruvate + NH3; 3,5-difluorotyrosine + H2O -> 3,5-difluorophenol + pyruvate + NH3; 3-chlorotyrosine + H2O -> 3-chlorophenol + pyruvate + NH3; 3-fluorotyrosine + H2O -> 3-fluorophenol + pyruvate + NH3

Bazhulina, N.P.; Morozov, Y.V.; Papisova, A.I.; Demidkina, T.V. Pyridoxal 5'-phoshate schiff base in Citrobacter freundii tyrosinephenol-lyase. Ionic and tautomeric equilibria (2000), Eur. J. Biochem., 267, 1830-1836.
Organisms: Citrobacter freundii
Reaction and mechanism: L-tyrosine + H2O = phenol + pyruvate + NH3 (mechanism)
Metals and ions: K+ (activation)
Inhibitors (-): Na+

Faleev, N.G.; Zhukov, Y.N.; Khurs, E.N.; Gogoleva, O.I.; Barbolina, M.V.; Bazhulina, N.P.; Belikov, V.M.; Demidkina, T.V.; Khomutov, R.M. Interaction of tyrosine phenol-lyase with phosphoroorganic analogues of substrate amino acids (2000), Eur. J. Biochem., 267, 6897-6902.
Organisms: Citrobacter intermedius
Reaction and mechanism: L-tyrosine + H2O = phenol + pyruvate + NH3 mechanism
Substrates and products: 1-amino-2-(4-hydroxyphenyl)-ethyl phosphinic acid + H2O -> phenol +
Inhibitors (-): 1-amino-2-(4-hydroxyphenyl)-ethyl phosphinic acid; 1-amino-2-(4-hydroxyphenyl)-ethyl phosphonic acid; L-phenylalanine
KM (mM): 1.08 1-amino-2-(4-hydroxyphenyl)-ethyl phosphinic acid pH 9.0
Ki (mM): 1.7 L-phenylalanine; 5.44 1-amino-2-(4-hydroxyphenyl)-ethyl phosphinic acid; 100 1-amino-2-(4-hydroxyphenyl)-ethyl phosphonic acid

Lee, S.G.; Hong, S.P.; Kwak, M.S.; Esaki, N.; Sung, M.H. Characterization of thermostable tyrosine phenol-lyase from an obligatory symbiotic thermophile, Symbiobacterium sp. SC-1 (1999), J. Biochem. Mol. Biol., 32, 480-485.
Organisms: Symbiobacterium sp., Symbiobacterium sp. SC-1
Protein: SC-1 [Symbiobacterium sp., Symbiobacterium sp. SC-1]
Substrates and products: 3,4-dihydroxyphenyl-L-alanine -> ? [Symbiobacterium sp.]; beta-chloro-L-alanine + H2O -> ? (500% of activity compared to L-tyrosine) [Symbiobacterium sp., Symbiobacterium sp. SC-1]; D-serine + H2O -> ? (at 11% the rate of L-tyrosine) [Symbiobacterium sp.]; D-tyrosine + H2O -> phenol + pyruvate + NH3 (at 7% the rate of L-tyrosine) [Symbiobacterium sp., Symbiobacterium sp. SC-1]; L-cysteine + H2O -> ? [Symbiobacterium sp., Symbiobacterium sp. SC-1]; L-serine + H2O -> ? [Symbiobacterium sp.]; L-tyrosine + H2O -> phenol + pyruvate + NH3 [Symbiobacterium sp., Symbiobacterium sp. SC-1]; S-(o-nitrophenyl)-L-cysteine + H2O -> ? (250% of activity compared to L-tyrosine) [Symbiobacterium sp., Symbiobacterium sp. SC-1]; S-methyl-L-cysteine + H2O -> ? (385% of activity compared to L-tyrosine) [Symbiobacterium sp.]
Cofactors: pyridoxal 5'-phosphate (1 mol per mol of subunit) [Symbiobacterium sp.]
KM: 0.19 mM for L-tyrosine (pH 7.2, 60°C) [Symbiobacterium sp.]; 0.36 mM for S-(o-nitrophenyl)-L-cysteine (pH 7.2, 60°C) [Symbiobacterium sp.]; 5.5 mM for S-methyl-L-cysteine (pH 7.2, 60°C) [Symbiobacterium sp.]; 9.9 mM for 3,4-dihydroxyphenyl-L-alanine (pH 7.2, 60°C) [Symbiobacterium sp.]; 12 mM for beta-chloro-L-alanine (pH 7.2, 60°C) [Symbiobacterium sp.]
Subunits: tetramer (4 * 52200, deduced from amino acid sequence) [Symbiobacterium sp.]
Molecular weight: 52200 Da (4 * 52200, deduced from amino acid sequence) [Symbiobacterium sp.]; 202000 Da (gel filtration) [Symbiobacterium sp.]
pH optimum: 8 [Symbiobacterium sp.]
Temperature optimum: 80 °C [Symbiobacterium sp.]
pI: 4.9 (isoelectric focusing) [Symbiobacterium sp.]
Storage: stable against 0.2% sodium dodecylsulfate [Symbiobacterium sp.]

Phillips, R.S.; Demidkina, T.V.; Zakomirdina, L.N.; Bruno, S.; Ronda, L.; Mozzarelli, A. Crystals of tryptophan indole-lyase and tyrosine phenol-lyase form stable quinonoid complexes (2002), J. Biol. Chem., 277, 21592-21597.
Organisms: Citrobacter freundii
Reaction and mechanism: L-tyrosine + H2O = phenol + pyruvate + NH3 (mechanism)
Variants: Y71F (no enzymic activity, crystallization data)
Crystal structure: in complex with L-methionine and L-phenylalanine, wild type and mutant Y71F

Barbolina, M.V.; Phillips, R.S.; Gollnick, P.D.; Faleev, N.G.; Demidkina, T.V. Citrobacter freundii tyrosine phenol-lyase: the role of asparagine 185 in modulating enzyme function through stabilization of a quinonoid intermediate (2000), Protein Eng., 13, 207-215.
Organisms: Citrobacter freundii
Reaction and mechanism: L-tyrosine + H2O = phenol + pyruvate + NH3 (mechanism)
Substrates and products: 3-fluoro-L-tyrosine -> 3-fluorophenol + pyruvate + NH3; beta-chloro-L-alanine -> ?; L-tyrosine + H2O -> phenol + pyruvate + NH3; S-(o-nitrophenyl)-L-cysteine -> ?; S-benzyl-L-cysteine -> ?; S-ethyl-L-cysteine -> ?; S-methyl-L-cysteine -> ?
Variants: N185A (2% residual activtiy with L-tyrosine or 3-fluoro-L-tyrosine, N185 stabilizes reaction intermediate)

Pioselli, B.; Bettati, S.; Demidkina, T.V.; Zakomirdina, L.N.; Phillips, R.S.; Mozzarelli, A. Tyrosine phenol-lyase and tryptophan indole-lyase encapsulated in wet nanoporous silica gels: Selective stabilization of tertiary conformations (2004), Protein Sci., 13, 913-924.
Organisms: Citrobacter freundii
Substrates and products: S-(o-nitrophenyl)-L-cysteine -> ?; S-methyl-L-cysteine -> ?
KM: 0.27 mM for S-(o-nitrophenyl)-L-cysteine (pH 8.0, 25°C); 3.2 mM for S-methyl-L-cysteine (pH 8.0, 25°C)
Application: biotechnology (encapsulation of enzyme in wet nanoporous silica gels to selectively stabilize tertiary and quarternary protein conformations and to develop bioreactors and biosensors)

Yamada, H. Screening of novel enzymes for the production of useful compounds, in: New Frontiers in Screening for Microbial Biocatalysis (1998), Stud. Org. Chem., 53, 13-17.
Organisms: Pantoea agglomerans
Substrates and products: catechol + pyruvic acid -> L-dopa + H2O
Application: synthesis (production of L-dopa, which is applied for the treatment of Parkinsonism)

Phillips, R.S.; Chen, H.Y.; Shim, D.; Lima, S.; Tavakoli, K.; Sundararaju, B. Role of lysine-256 in Citrobacter freundii tyrosine phenol-lyase in monovalent cation activation (2004), Biochemistry, 43, 14412-14419.
Organisms: Citrobacter freundii
Protein: tpl (P31013)
Substrates and products: L-tyrosine + H2O -> phenol + pyruvate + NH3; S-(o-nitrophenyl)-L-cysteine + H2O -> ?; S-ethyl-L-Cys + H2O -> ?
kcat: 0.00013 s-1 for L-tyrosine (pH 8.0, 25°C, mutant enzyme K256H); 0.001 s-1 for L-tyrosine (pH 8.0, 25°C, mutant enzyme K256A); 0.0025 s-1 for S-ethyl-L-Cys (pH 8.0, 25°C, mutant enzyme K256A); 0.0088 s-1 for S-ethyl-L-Cys (pH 8.0, 25°C, mutant enzyme K256H); 0.0091 s-1 for S-(o-nitrophenyl)-L-cysteine (pH 8.0, 25°C, mutant enzyme K256A); 0.02 s-1 for S-ethyl-L-Cys (pH 8.0, 25°C, mutant enzyme K256R); 0.027 s-1 for S-(o-nitrophenyl)-L-cysteine (pH 8.0, 25°C, mutant enzyme K256H); 0.12 s-1 for L-tyrosine (pH 8.0, 25°C, mutant enzyme K256R); 0.17 s-1 for S-(o-nitrophenyl)-L-cysteine (pH 8.0, 25°C, mutant enzyme K256R); 0.37 s-1 for S-ethyl-L-Cys (pH 8.0, 25°C, mutant enzyme E69D/K256R); 7.4 s-1 for S-(o-nitrophenyl)-L-cysteine (pH 8.0, 25°C, mutant enzyme E69D/K256R)
Variants: E69D/K256R (no activity with L-Tyr, turnover-number for S-(o-nitrophenyl)-L-cysteine is 1.5fold lower than the wild-type value, turnover-number for S-ethyl-L-Cys is 11fold lower than the wild-type value); K256A (turnover-number for L-Tyr is 3500fold lower than wild-type value, turnover-number for S-(o-nitrophenyl)-L-cysteine is 560fold lower than the wild-type value, turnover-number for S-ethyl-L-Cys is 1560fold lower than the wild-type value, activity is not increased by addition of monovalent cations, K+, Na+, Li+, Rb+, or NH4+); K256H (turnover-number for L-Tyr is 26923fold lower than wild-type value, turnover-number for S-(o-nitrophenyl)-L-cysteine is 189fold lower than the wild-type value, turnover-number for S-ethyl-L-Cys is 443fold lower than the wild-type value, activity is not increased by addition of monovalent cations, K+, Na+, Li+, Rb+, or NH4+); K256R (turnover-number for L-Tyr is 29fold lower than wild-type value, turnover-number for S-(o-nitrophenyl)-L-cysteine is 30fold lower than the wild-type value, turnover-number for S-ethyl-L-Cys is 195fold lower than the wild-type value)

Schnackerz, K.D.; Keller, J.; Phillips, R.S.; Toney, M.D. Ionization state of pyridoxal 5'-phosphate in d-serine dehydratase, dialkylglycine decarboxylase and tyrosine phenol-lyase and the influence of monovalent cations as inferred by (31)P NMR spectroscopy (2006), Biochim. Biophys. Acta, 1764, 230-238.
Organisms: Citrobacter freundii
Cofactors: pyridoxal 5'-phosphate (the phosphate group changes from being monoanionic at low pH to dianionic at high pH)

Faleev, N.G.; Demidkina, T.V.; Tsvetikova, M.A.; Phillips, R.S.; Yamskov, I.A. The mechanism of alpha-proton isotope exchange in amino acids catalysed by tyrosine phenol-lyase. What is the role of quinonoid intermediates? (2004), Eur. J. Biochem., 271, 4565-4571.
Organisms: Citrobacter freundii
Substrates and products: L-Met + H2O -> ?; L-Phe + H2O -> ?; L-Tyr + H2O -> phenol + pyruvate + NH3; mechanism of alpha-proton isotope exchange in amino acids catalysed by tyrosine phenol-lyase; S-o-nitrophenyl-L-cysteine + H2O -> ?
KM: 0.0915 mM for L-Met; 0.196 mM for L-Phe
kcat: 0.015 s-1 for L-Met; 0.748 s-1 for L-Phe; 6.08 s-1 for L-Phe

Koralewska, A.; Augustyniak, W.; Temeriusz, A.; Kanska, M. Effects of cyclodextrin derivatives on the catalytic activity of tyrosine phenol-lyase (2004), J. Inclusion Phenom. Macrocyclic Chem., 49, 193-197.
Organisms: Citrobacter freundii
Substrates and products: L-tyrosine + H2O -> phenol + pyruvate + NH3
Inhibitors (-): per(2,3,6-tri-O-methyl)-alpha-cyclodextrin (non-competitive); per(2,3,6-tri-O-methyl)-beta-cyclodextrin (non-competitive); per(2,3,6-tri-O-methyl)-gamma-cyclodextrin (non-competitive)
KM: 0.406 mM for L-tyrosine

Kim, J.H.; Song, J.J.; Kim, B.G.; Sung, M.H.; Lee, S.C. Enhanced stability of tyrosine phenol-lyase from Symbiobacterium toebii by DNA shuffling (2004), J. Microbiol. Biotechnol., 14, 153-157.
Organisms: Symbiobacterium toebii
Variants: A13V mutant exhibits higher temperature and denaturant stability than wild-type enzyme
Stability: mutant enzyme A13V loses 50% of its catalytic activity in 3 M urea, wild-type enzyme completely loses activity
Purification: mutant enzyme A13V

Milic, D.; Matkovic-Calogovic, D.; Demidkina, T.V.; Kulikova, V.V.; Sinitzina, N.I.; Antson, A.A. Structures of apo- and holo-tyrosine phenol-lyase reveal a catalytically critical closed conformation and suggest a mechanism for activation by K+ ions (2006), Biochemistry, 45, 7544-7552.
Organisms: Citrobacter freundii
Protein: tpl (P31013)
Substrates and products: L-tyrosine + H2O <=> phenol + pyruvate + NH3
Cofactors: pyridoxal 5'-phosphate
Metals and ions: K+ (catalytically important); divalent cations (Mg2+, Ca2+, Ba2+, and Sr2+) do not activate TPL
Subunits: tetramer (x-ray crystallography)
pH optimum: 8.2
pH stability: 6 (decrease of the enzymatic activity at pH 6.0)
Crystal structure: hanging drop vapour diffusion method with 50 mM potassium phosphate (pH 8.0), 2 mM DTT, 0.2 M KCl, and 32.5% (w/v) PEG2000 for the apo-enzyme, and 50 mM triethanolamine buffer (pH 8.0), containing 0.5 mM PLP, 2 mM DTT, 0.4-0.8 M KCl, and 35-38% (w/v) PEG5000 for the holo-enzyme
Names used: L-tyrosine phenol-lyase; TPL

Phillips, R.S.; Chen, H.Y.; Faleev, N.G. Aminoacrylate intermediates in the reaction of Citrobacter freundii tyrosine phenol-lyase (2006), Biochemistry, 45, 9575-9583.
Organisms: Citrobacter freundii
Substrates and products: 3-bromo-L-tyrosine + H2O -> 3-bromophenol + pyruvate + NH3; 3-chloro-L-tyrosine + H2O -> 3-chlorophenol + pyruvate + NH3; 3-fluoro-L-tyrosine + H2O -> 3-fluorophenol + pyruvate + NH3; 3-iodo-L-tyrosine + H2O -> 3-iodophenol + pyruvate + NH3; L-tyrosine + H2O -> phenol + pyruvate + NH3; S-benzyl-L-cysteine -> ? + pyruvate + NH3; S-ethyl-L-cysteine -> ? + pyruvate + NH3; S-methyl-L-cysteine -> ? + pyruvate + NH3
Cofactors: pyridoxal 5'-phosphate (dependent)
Cloning: expressed in Escherichia coli SVS370 cells
Names used: TPL

Demidkina, T.V.; Faleev, N.G.; Papisova, A.I.; Bazhulina, N.P.; Kulikova, V.V.; Gollnick, P.D.; Phillips, R.S. Aspartic acid 214 in Citrobacter freundii tyrosine phenol-lyase ensures sufficient C--H-acidity of the external aldimine intermediate and proper orientation of the cofactor at the active site (2006), Biochim. Biophys. Acta, 1764, 1268-1276.
Organisms: Citrobacter freundii
Substrates and products: 3-chloro-L-Ala + H2O -> ?; 3-fluoro-L-tyrosine + H2O -> 3-fluorophenol + pyruvate + NH3; L-tyrosine + H2O -> phenol + pyruvate + NH3; S-(o-nitrophenyl)-L-Cys + H2O -> ? + pyruvate + NH3; S-benzyl-L-Cys + H2O -> ? + pyruvate + NH3; S-methyl-L-Cys + H2O -> ? + pyruvate + NH3
Cofactors: pyridoxal 5'-phosphate (dependent)
Metals and ions: K+ (activating)
Inhibitors (-): L-Asp; L-Glu; L-homoserine; L-Met; L-Phe
Ki: 0.73 mM for L-Met (wild type enzyme, in 50 mM potassium phosphate pH 8.0, at 25°C, using L-Tyr as a substrate); 0.73 mM for L-Met (wild type enzyme, in 50 mM potassium phosphate pH 8.0, at 25°C, using S-(o-nitrophenyl)-L-Cys as a substrate); 1.33 mM for L-homoserine (wild type enzyme, in 50 mM potassium phosphate pH 8.0, at 25°C, using L-Tyr as a substrate); 1.33 mM for L-homoserine (wild type enzyme, in 50 mM potassium phosphate pH 8.0, at 25°C, using S-(o-nitrophenyl)-L-Cys as a substrate); 1.7 mM for L-Phe (wild type enzyme, in 50 mM potassium phosphate pH 8.0, at 25°C, using L-Tyr as a substrate); 1.7 mM for L-Phe (wild type enzyme, in 50 mM potassium phosphate pH 8.0, at 25°C, using S-(o-nitrophenyl)-L-Cys as a substrate); 3 mM for L-Asp (mutant enzyme D214A, in 50 mM potassium phosphate pH 8.0, at 25°C); 3.5 mM for L-Asp (wild type enzyme, in 50 mM potassium phosphate pH 8.0, at 25°C, using L-Tyr as a substrate); 3.5 mM for L-Asp (wild type enzyme, in 50 mM potassium phosphate pH 8.0, at 25°C, using S-(o-nitrophenyl)-L-Cys as a substrate); 3.6 mM for L-Asp (mutant enzyme D214N, in 50 mM potassium phosphate pH 8.0, at 25°C); 4.2 mM for L-Met (mutant enzyme D214N, in 50 mM potassium phosphate pH 8.0, at 25°C); 5 mM for L-Glu (wild type enzyme, in 50 mM potassium phosphate pH 8.0, at 25°C, using L-Tyr as a substrate); 5 mM for L-Glu (wild type enzyme, in 50 mM potassium phosphate pH 8.0, at 25°C, using S-(o-nitrophenyl)-L-Cys as a substrate); 11 mM for L-Met (mutant enzyme D214A, in 50 mM potassium phosphate pH 8.0, at 25°C); 17 mM for L-Phe (mutant enzyme D214N, in 50 mM potassium phosphate pH 8.0, at 25°C); 22 mM for L-Phe (mutant enzyme D214A, in 50 mM potassium phosphate pH 8.0, at 25°C); 66 mM for L-Glu (mutant enzyme D214N, in 50 mM potassium phosphate pH 8.0, at 25°C); 69 mM for L-homoserine (mutant enzyme D214N, in 50 mM potassium phosphate pH 8.0, at 25°C); 82 mM for L-homoserine (mutant enzyme D214A, in 50 mM potassium phosphate pH 8.0, at 25°C); 100 mM for L-Glu (mutant enzyme D214A, in 50 mM potassium phosphate pH 8.0, at 25°C)
KM: 0.1 mM for S-(o-nitrophenyl)-L-Cys (wild type enzyme, in 50 mM potassium phosphate pH 8.0, at 25°C); 0.1 mM for 3-fluoro-L-Tyr (wild type enzyme, in 50 mM potassium phosphate pH 8.0, at 25°C); 0.2 mM for L-Tyr (wild type enzyme, in 50 mM potassium phosphate pH 8.0, at 25°C); 0.2 mM for S-benzyl-L-Cys (wild type enzyme, in 50 mM potassium phosphate pH 8.0, at 25°C); 1.32 mM for S-(o-nitrophenyl)-L-Cys (mutant enzyme D214A, in 50 mM potassium phosphate pH 8.0, at 25°C); 1.86 mM for S-(o-nitrophenyl)-L-Cys (mutant enzyme D214N, in 50 mM potassium phosphate pH 8.0, at 25°C); 2 mM for 3-chloro-L-Ala (wild type enzyme, in 50 mM potassium phosphate pH 8.0, at 25°C); 3.4 mM for S-methyl-L-Cys (wild type enzyme, in 50 mM potassium phosphate pH 8.0, at 25°C); 5.1 mM for S-benzyl-L-Cys (mutant enzyme D214N, in 50 mM potassium phosphate pH 8.0, at 25°C); 7 mM for S-benzyl-L-Cys (mutant enzyme D214A, in 50 mM potassium phosphate pH 8.0, at 25°C); 11.4 mM for 3-chloro-L-Ala (mutant enzyme D214N, in 50 mM potassium phosphate pH 8.0, at 25°C); 13.3 mM for 3-chloro-L-Ala (mutant enzyme D214A, in 50 mM potassium phosphate pH 8.0, at 25°C); 13.4 mM for S-methyl-L-Cys (mutant enzyme D214N, in 50 mM potassium phosphate pH 8.0, at 25°C); 50 mM for S-methyl-L-Cys (mutant enzyme D214A, in 50 mM potassium phosphate pH 8.0, at 25°C)
kcat: 0.0016 s-1 for S-methyl-L-Cys (mutant enzyme D214N, in 50 mM potassium phosphate pH 8.0, at 25°C); 0.0052 s-1 for S-methyl-L-Cys (mutant enzyme D214A, in 50 mM potassium phosphate pH 8.0, at 25°C); 0.0065 s-1 for 3-chloro-L-Ala (mutant enzyme D214N, in 50 mM potassium phosphate pH 8.0, at 25°C); 0.0067 s-1 for S-benzyl-L-Cys (mutant enzyme D214N, in 50 mM potassium phosphate pH 8.0, at 25°C); 0.02 s-1 for 3-chloro-L-Ala (mutant enzyme D214A, in 50 mM potassium phosphate pH 8.0, at 25°C); 0.02 s-1 for S-benzyl-L-Cys (mutant enzyme D214A, in 50 mM potassium phosphate pH 8.0, at 25°C); 0.024 s-1 for S-(o-nitrophenyl)-L-Cys (mutant enzyme D214A, in 50 mM potassium phosphate pH 8.0, at 25°C); 0.041 s-1 for S-(o-nitrophenyl)-L-Cys (mutant enzyme D214N, in 50 mM potassium phosphate pH 8.0, at 25°C); 0.5 s-1 for S-benzyl-L-Cys (wild type enzyme, in 50 mM potassium phosphate pH 8.0, at 25°C); 0.7 s-1 for 3-chloro-L-Ala (wild type enzyme, in 50 mM potassium phosphate pH 8.0, at 25°C); 0.9 s-1 for S-methyl-L-Cys (wild type enzyme, in 50 mM potassium phosphate pH 8.0, at 25°C); 1.4 s-1 for 3-fluoro-L-Tyr (wild type enzyme, in 50 mM potassium phosphate pH 8.0, at 25°C); 3.5 s-1 for L-Tyr (wild type enzyme, in 50 mM potassium phosphate pH 8.0, at 25°C); 5.1 s-1 for S-(o-nitrophenyl)-L-Cys (wild type enzyme, in 50 mM potassium phosphate pH 8.0, at 25°C)
Variants: D214A (mutant does not catalyze the decomposition of L-Tyr and 3-fluoro-L-Tyr); D214N (mutant does not catalyze the decomposition of L-Tyr and 3-fluoro-L-Tyr)
Subunits: homotetramer (4 * 51400)
Molecular weight: 51400 Da (4 * 51400)
Cloning: expressed in Escherichia coli SVS370 cells
Purification: ammonium sulfate precipitation
Names used: TPL

Lee, S.G.; Hong, S.P.; Kim, D.Y.; Song, J.J.; Ro, H.S.; Sung, M.H. Inactivation of tyrosine phenol-lyase by Pictet-Spengler reaction and alleviation by T15A mutation on intertwined N-terminal arm (2006), FEBS J., 273, 5564-5573.
Organisms: Citrobacter freundii
Substrates and products: 3,4-dihydroxyphenyl-L-alanine + H2O -> pyrocatechol + NH3 + pyruvate; L-tyrosine + H2O -> phenol + pyruvate + NH3
Cofactors: pyridoxal 5'-phosphate (Km: 0.002 mM)
Inhibitors (-): 3,4-dihydroxyphenyl-L-alanine (inactivated by a Pictet-Spengler reaction between the cofactor and 3,4-dihydroxyphenyl-L-alanine, on treatment with excess pyridoxal-5'-phosphate the inactivated enzymes recovers over 80% of the original activity)
KM: 0.22 mM for L-tyrosine (mutant enzyme T15A, in 0.1 M potassium phosphate buffer (pH 8.0) at 30°C); 0.24 mM for L-tyrosine (wild type enzyme, in 0.1 M potassium phosphate buffer (pH 8.0) at 30°C); 3.2 mM for 3,4-dihydroxyphenyl-L-alanine (wild type enzyme, in 0.1 M potassium phosphate buffer (pH 8.0) at 30°C); 4.6 mM for 3,4-dihydroxyphenyl-L-alanine (mutant enzyme T15A, at 30°C)
kcat: 0.31 s-1 for 3,4-dihydroxyphenyl-L-alanine (wild type enzyme, in 0.1 M potassium phosphate buffer (pH 8.0) at 30°C); 0.68 s-1 for 3,4-dihydroxyphenyl-L-alanine (mutant enzyme T15A, at 30°C); 1.2 s-1 for L-tyrosine (mutant enzyme T15A, in 0.1 M potassium phosphate buffer (pH 8.0) at 30°C); 1.8 s-1 for L-tyrosine (wild type enzyme, in 0.1 M potassium phosphate buffer (pH 8.0) at 30°C)
Variants: T15A (exhibits a 2fold improved activity towards 3,4-dihydroxyphenyl-L-alanine)
Molecular weight: 52000 Da (SDS-PAGE)
Temperature optimum: 40 °C (native enzyme, using 3,4-dihydroxyphenyl-L-alanine as a substrate); 45 °C (mutant enzyme T15A, using 3,4-dihydroxyphenyl-L-alanine as a substrate); 55 °C (native enzyme, using L-tyrosine as a substrate); 60 °C (mutant enzyme T15A, using L-tyrosine as a substrate)
Thermal stability: 15-80 °C (at 18°C the enzyme activity is about 20% of the maximal activity, when heated for 20 min, the wild type enzyme remains stable up to 55°C in a 0.1 M potassium phosphate buffer (pH 8.0), the half-inactivation temperature is calculated to be 62.2°C)
Cloning: expressed in Escherichia coli XL-1 Blue cells
Purification: Resource Q ion exchange chromatography and Phenyl Superose Phenyl Superose column chromatography
Names used: L-tyrosine phenol-lyase; TPL

Kim, D.Y.; Rha, E.; Choi, S.L.; Song, J.J.; Hong, S.P.; Sung, M.H.; Lee, S.G. Development of bioreactor system for L-tyrosine synthesis using thermostable tyrosine phenol-lyase (2007), J. Microbiol. Biotechnol., 17, 116-122.
Organisms: Symbiobacterium toebii
Substrates and products: L-tyrosine + H2O -> phenol + pyruvate + NH3
Cofactors: pyridoxal 5'-phosphate
Inhibitors (-): phenol (100 mM and above)
pH range: 6-9.5
Stability: the enzyme maintains its original activity at phenol concentrations below 75 mM
Storage: 40°C, in the presence of 75 mM phenol at pH 8.5, 18h, no loss of activity
Cloning: expressed in Escherichia coli strain BL21
Purification: partial purification by methanol treatment
Names used: L-tyrosine phenol-lyase; TPL

Chandel, M.; Azmi, W. Optimization of process parameters for the production of tyrosine phenol lyase by Citrobacter freundii MTCC 2424 (2009), Biores. Technol., 100, 1840-1846.
Organisms: Citrobacter freundii, Citrobacter freundii MTCC 2424
Protein: tpl (P31013) [Citrobacter freundii, Citrobacter freundii MTCC 2424]
Natural substrates and products: L-tyrosine + H2O -> phenol + pyruvate + NH3 [Citrobacter freundii, Citrobacter freundii MTCC 2424]
pH optimum: 8.5 (activity assay) [Citrobacter freundii]
Temperature optimum: 30 °C (activity assay) [Citrobacter freundii]
Application: biotechnology (tyrosine phenol lyase modifies and synthesizes natural and non-natural amino acids, synthesizes precursor of a large number of relevant compounds and plays an important role in phenolic waste treatment) [Citrobacter freundii]
Names used: tyrosine phenol lyase [Citrobacter freundii]

Wierckx, N.J.; Ballerstedt, H.; de Bont, J.A.; de Winde, J.H.; Ruijssenaars, H.J.; Wery, J. Transcriptome analysis of a phenol-producing Pseudomonas putida S12 construct: genetic and physiological basis for improved production (2008), J. Bacteriol., 190, 2822-2830.
Organisms: Pseudomonas putida
Natural substrates and products: L-tyrosine + H2O <=> phenol + pyruvate + NH3
Inhibitors (-): phenol (In presence of 1 mM, only 23% of the original activity remained. The presence of phenol seriously affects its own production, through the inhibition of TPL)
Specific activity: 0.0022 µmol/min/mg (in strain S12TPL3-delta-hpd mutant (4-hydroxyphenylpyruvate dioxygenase knockout), harvested in logarithmic phase); 0.0053 µmol/min/mg (in strain S12TPL3, in presence of 1 mM phenol); 0.0078 µmol/min/mg (in strain S12TPL3, harvested in logarithmic phase); 0.0232 µmol/min/mg (in strain S12TPL3, without phenol)
Source tissue: cell culture (wild-type S12 and its mutant strains S12TPL3 (optimized for phenol production))
Temperature optimum: 30 °C (assay at)
Cloning: Targeted gene disruptions are performed. Gene replacement vectors for the hpd, pobA, phhA, and aroP1 genes are created from pJQ200SK with different primers. Vectors are used to mutate the selected genes in Pseudomonas putida S12TPL3c by homologous recombination.
Names used: TPL; tyrosine-phenol lyase

Milic, D.; Demidkina, T.V.; Faleev, N.G.; Matkovi?-Calogovi?, D.; Antson, A.A. Insights into the catalytic mechanism of tyrosine phenol-lyase from X-ray structures of quinonoid intermediates (2008), J. Biol. Chem., 283, 29206-29214.
Organisms: Citrobacter freundii
Protein: tpl (P31013)
Natural substrates and products: L-tyrosine + H2O <=> phenol + pyruvate + NH3
Cofactors: pyridoxal 5'-phosphate
Subunits: homotetramer (composed of two catalytic dimers)
Crystal structure: the quinonoid intermediates of tyrosine phenol-lyase with L-alanine and L-methionine are trapped in the crystalline state and their structures are determined at 1.9 A and 1.95 A resolution, respectively
Cloning: the plasmid pTZTPL is constructed for expression of the protein in Escherichia coli SVS370 cells
Names used: TPL; tyrosine phenol-lyase

Koyanagi, T.; Katayama, T.; Suzuki, H.; Onishi, A.; Yokozeki, K.; Kumagai, H. Hyperproduction of 3,4-dihydroxyphenyl-L-alanine (L-Dopa) using Erwinia herbicola cells carrying a mutant transcriptional regulator TyrR (2009), Biosci. Biotechnol. Biochem., 73, 1221-1223.
Organisms: Pantoea agglomerans
Substrates and products: catechol + pyruvate + NH3 <=> 3,4-dihydroxyphenyl-L-alanine; L-tyrosine + H2O <=> phenol + pyruvate + NH3
Function: physiological function (hyper-3,4-dihydroxyphenyl-L-alanine-producing strain by a mutant TyrR, an activator of tpl, whereby highest productivity is obtained for the strain grown under non-induced conditions, which is 30fold higher than that obtained for tyrosine-induced wild-type cells)
Expression: up-regulated (TyrR is the transcriptional activator of Tpl. Amino acid substitutions of TyrR, V67A, Y72C and E201G in the N-terminal domain, N324D in the central domain, A503T in the C-terminal domain, all enhance Tpl expression)
Names used: TPL; tyrosine phenol-lyase

Kurt, A.G.; Aytan, E.; Ozer, U.; Ates, B.; Geckil, H. Production of L-DOPA and dopamine in recombinant bacteria bearing the Vitreoscilla hemoglobin gene (2009), Biotechnol. J., 4, 1077-1088.
Organisms: Citrobacter freundii, Citrobacter freundii NRRL B-2643, Pantoea agglomerans, Pantoea agglomerans NRRL B-3466
Protein: NRRL B-2643 [Citrobacter freundii, Citrobacter freundii NRRL B-2643]; NRRL B-3466 [Pantoea agglomerans, Pantoea agglomerans NRRL B-3466]
Substrates and products: catechol + pyruvate + NH3 <=> 3,4-dihydroxyphenyl-L-alanine (TPL is well-correlated to cytoplasmic 3,4-dihydroxyphenyl-L-alanine levels) [Citrobacter freundii, Citrobacter freundii NRRL B-2643]; L-tyrosine + H2O -> 3,4-dihydroxyphenyl-L-alanine (TPL is well-correlated to cytoplasmic 3,4-dihydroxyphenyl-L-alanine levels) [Pantoea agglomerans, Pantoea agglomerans NRRL B-3466]
Activators (+): Vitreoscilla hemoglobin positive strains (vgb+ strains) have substantially higher TPL activity than the respective wild-type hosts or the strains bearing a comparable plasmid without vgb (the vgb- strains) [Pantoea agglomerans, Citrobacter freundii]
Specific activity: 0.017 µmol/min/mg (at the 24 h culture phase, wild-type strain) [Pantoea agglomerans]; 0.031 µmol/min/mg (at the 24 h culture phase, wild-type strain) [Citrobacter freundii]; 0.032 µmol/min/mg (at the 12 h culture phase, wild-type strain) [Citrobacter freundii]; 0.058 µmol/min/mg (at the 12 h culture phase, vgb- strain) [Citrobacter freundii]; 0.067 µmol/min/mg (at the 24 h culture phase, vgb- strain) [Citrobacter freundii]; 0.08 µmol/min/mg (at the 12 h culture phase, vgb+ strain) [Citrobacter freundii]; 0.098 µmol/min/mg (at the 24 h culture phase, vgb- strain) [Pantoea agglomerans]; 0.371 µmol/min/mg (at the 24 h culture phase, vgb+ strain) [Citrobacter freundii]; 0.513 µmol/min/mg (at the 24 h culture phase, vgb+ strain) [Pantoea agglomerans]
Expression: up-regulated (L-tyrosine addition only has a positive effect in terms of TPL induction for cell cultures harvested after 12 h) [Pantoea agglomerans, Citrobacter freundii]
Names used: TPL [Pantoea agglomerans, Citrobacter freundii]; tyrosine phenol-lyase [Pantoea agglomerans, Citrobacter freundii]

Rha, E.; Kim, S.; Choi, S.L.; Hong, S.P.; Sung, M.H.; Song, J.J.; Lee, S.G. Simultaneous improvement of catalytic activity and thermal stability of tyrosine phenol-lyase by directed evolution (2009), FEBS J., 276, 6187-6194.
Organisms: Symbiobacterium toebii
Substrates and products: L-tyrosine + H2O <=> phenol + pyruvate + NH3
Variants: A13V/E83K (increases the thermal stability of the enzyme); A13V/E83K/I457F (increases the thermal stability of the enzyme); A13V/I457F (increases the thermal stability of the enzyme); A13V/T407A (increases the thermal stability of the enzyme); A196T/T451A (increases the activity of the enzyme); E42D/T129I (increases the activity of the enzyme); E83K (increases the thermal stability of the enzyme); T129I (increases the activity of the enzyme); T129I/A13V (increases the activity and thermal stability of the enzyme); T129I/A13V/E83K/T407A (increases the activity and thermal stability of the enzyme); T129I/V262A (increases the activity of the enzyme); T407A (increases the thermal stability of the enzyme); T451A/A13V/E83K (increases the activity and thermal stability of the enzyme); T451A/A13V/E83K/T407A (increases the activity and thermal stability of the enzyme)
Cloning: plasmid pHCE IIB-TPL ligated at 4°C for 24 h with a T4 DNA ligase, products electrotransformed into Escherichia coli JM83
Purification: wild-type protein and mutants T451A/A13V/E83K and T129I/A13V purified to homogeneity with purification yields of over 40%
Names used: TPL; tyrosine phenol-lyase

Seisser, B.; Zinkl, R.; Gruber, K.; Kaufmann, F.; Hafner, A.; Kroutil, W. Cutting long syntheses short: Access to non-natural tyrosine derivatives employing an engineered tyrosine phenol lyase (2010), Adv. Synth. Catal., 352, 731-736.
Organisms: Citrobacter freundii
Natural substrates and products: L-tyrosine + H2O <=> phenol + pyruvate + NH3
Substrates and products: 3-chloro-L-tyrosine + H2O -> ? (substrate of mutant M379V, not of the wild-type enzyme); 3-fluoro-L-tyrosine + H2O -> ? (substrate of mutant M379V, not of the wild-type enzyme); 3-methoxy-L-tyrosine + H2O -> ? (substrate of mutant M379V, not of the wild-type enzyme); 3-methyl-L-tyrosine + H2O -> ? (substrate of mutant M379V, not of the wild-type enzyme); substrate specificity with 3-substituted tyrosines, the wild-type enzyme shows a narrow substrate spectrum, overview. Mutant M379V converts several L-tyrosine derivatives to the correspondent products; o-chlorophenol + H2O -> ? (substrate of mutant M379V, not of the wild-type enzyme); o-cresol + H2O -> ? (substrate of mutant M379V, not of the wild-type enzyme); o-methoxyphenol + H2O -> ? (substrate of mutant M379V, not of the wild-type enzyme)
Cofactors: pyridoxal 5'-phosphate
Variants: F36V (changed substrate specificity); F448V (changed substrate specificity); M288V (changed substrate specificity); M379V (changed substrate specificity); M379V (site-directed mutagenesis, the mutant is active with o-cresol, o-methoxyphenol, and o-chlorophenol, as well as 3-methyl-, 3-methoxy-, 3 -fluoro, and 3-chloro-L-tyrosine in contrast to the wild-type enzyme); T125S (changed substrate specificity)
pH optimum: 8-9 (phenol as substrate)
Cloning: expressed in Escherichia coli
Names used: tyrosine phenol lyase